MNXR165941: N-acyl-D-amino-acid deacylase

Reaction: an N-acyl-D-amino acid + H2O = a carboxylate + a D-alpha-amino acid
Not balanced or not checked.
EC numbers: 3.5.1.81 (N-acyl-D-amino-acid deacylase)

The same reaction in each source database:
- Rhea 18309: an N-acyl-D-amino acid + H2O = a D-alpha-amino acid + a carboxylate
